Curated chemical-gene interactions, Comparative Toxicogenomics Database
Organism: Homo sapiens

Interactions in context:
- the compound binds to and results in increased activity of CNR1 protein (PMID 29963207)
- the compound binds to and results in increased activity of CNR2 protein (PMID 29963207)

Compound: 5-F-ADB-PINACA (MeSH C000625487)
